Organism: Homo sapiens
Source: TRRUST v2
Content: regulatory links found by sentence-based text mining and checked by hand

Targets, direction not stated (1):
- BRCA1 (BRCA1 DNA repair associated): PMID 23764426

Transcription factor: ZNF423 (zinc finger protein 423)
